Relations of Homo sapiens NOX4 in PhosphoSitePlus, through Pathway Commons

NOX4 has its phosphorylation controlled by FYN [PMID 27525436].